iECO111_1330: Purine and Pyrimidine Biosynthesis
Organism: Escherichia coli O111:H- str. 11128
26 reactions and 22 genes.

- 5-amino-1-(5-phospho-D-ribosyl)imidazole-4-carboxylate <=> 5-phosphoribosyl-5-carboxyaminoimidazole in the cytosol. Phosphoribosylaminoimidazole carboxylase (mutase rxn) (EC 5.4.99.18), encoded by purE.
- L-Aspartate + Carbamoyl phosphate => N-Carbamoyl-L-aspartate + H+ + Phosphate in the cytosol. Aspartate carbamoyltransferase (EC 2.1.3.2), encoded by (pyrI and pyrB) or pyrB.
- (S)-Dihydroorotate + H2O <=> N-Carbamoyl-L-aspartate + H+ in the cytosol. Dihydroorotase (EC 3.5.2.3), encoded by pyrC.
- ATP + L-Glutamine + H2O + UTP => ADP + CTP + L-Glutamate + 2 H+ + Phosphate in the cytosol. CTP synthase (glutamine) (EC 6.3.4.2), encoded by pyrG.
- (S)-Dihydroorotate + Ubiquinone-8 => Orotate + Ubiquinol-8 in the cytosol. Dihydoorotic acid dehydrogenase (quinone8), encoded by pyrD.
- Orotidine 5'-phosphate + Diphosphate <=> Orotate + 5-Phospho-alpha-D-ribose 1-diphosphate in the cytosol. Orotate phosphoribosyltransferase (EC 2.4.2.10), encoded by pyrE.
- L-Glutamine + H2O + 5-Phospho-alpha-D-ribose 1-diphosphate => L-Glutamate + Diphosphate + 5-Phospho-beta-D-ribosylamine in the cytosol. Glutamine phosphoribosyldiphosphate amidotransferase (EC 2.4.2.14), encoded by purF.
- ATP + Glycine + 5-Phospho-beta-D-ribosylamine <=> ADP + N1-(5-Phospho-D-ribosyl)glycinamide + H+ + Phosphate in the cytosol. Phosphoribosylglycinamide synthase (EC 6.3.4.13), encoded by purD.
- 10-Formyltetrahydrofolate + N1-(5-Phospho-D-ribosyl)glycinamide <=> N2-Formyl-N1-(5-phospho-D-ribosyl)glycinamide + H+ + 5,6,7,8-Tetrahydrofolate in the cytosol. Phosphoribosylglycinamide formyltransferase (EC 2.1.2.2), encoded by purN.
- ATP + N2-Formyl-N1-(5-phospho-D-ribosyl)glycinamide + L-Glutamine + H2O => ADP + 2-(Formamido)-N1-(5-phospho-D-ribosyl)acetamidine + L-Glutamate + H+ + Phosphate in the cytosol. Phosphoribosylformylglycinamidine synthase (EC 6.3.5.3), encoded by purL.
- ATP + 2-(Formamido)-N1-(5-phospho-D-ribosyl)acetamidine => ADP + 5-amino-1-(5-phospho-D-ribosyl)imidazole + 2 H+ + Phosphate in the cytosol. Phosphoribosylaminoimidazole synthase (EC 6.3.3.1), encoded by purM.
- 5-amino-1-(5-phospho-D-ribosyl)imidazole + ATP + Bicarbonate => 5-phosphoribosyl-5-carboxyaminoimidazole + ADP + H+ + Phosphate in the cytosol. Phosphoribosylaminoimidazole carboxylase (EC 6.3.4.18), encoded by purK.
- 10-Formyltetrahydrofolate + 5-Amino-1-(5-Phospho-D-ribosyl)imidazole-4-carboxamide <=> 5-Formamido-1-(5-phospho-D-ribosyl)imidazole-4-carboxamide + 5,6,7,8-Tetrahydrofolate in the cytosol. Phosphoribosylaminoimidazolecarboxamide formyltransferase (EC 2.1.2.3), encoded by purH.
- H2O + IMP <=> 5-Formamido-1-(5-phospho-D-ribosyl)imidazole-4-carboxamide in the cytosol. IMP cyclohydrolase (EC 2.1.2.3, 3.5.4.10), encoded by purH.
- ATP + Formate + N1-(5-Phospho-D-ribosyl)glycinamide => ADP + N2-Formyl-N1-(5-phospho-D-ribosyl)glycinamide + H+ + Phosphate in the cytosol. GAR transformylase-T (EC 2.1.2.-), encoded by purT.
- (S)-Dihydroorotate + Menaquinone 8 => Menaquinol 8 + Orotate in the cytosol. Dihydroorotic acid (menaquinone-8), encoded by pyrD.
- H+ + Orotidine 5'-phosphate => CO2 + UMP in the cytosol. Orotidine-5'-phosphate decarboxylase (EC 4.1.1.23), encoded by pyrF.
- 5-amino-1-(5-phospho-D-ribosyl)imidazole-4-carboxylate + L-Aspartate + ATP => (S)-2-[5-Amino-1-(5-phospho-D-ribosyl)imidazole-4-carboxamido]succinate + ADP + H+ + Phosphate in the cytosol. Phosphoribosylaminoimidazolesuccinocarboxamide synthase (EC 6.3.2.6), encoded by purC.
- (S)-2-[5-Amino-1-(5-phospho-D-ribosyl)imidazole-4-carboxamido]succinate <=> 5-Amino-1-(5-Phospho-D-ribosyl)imidazole-4-carboxamide + Fumarate in the cytosol. Adenylosuccinate lyase (EC 4.3.2.2), encoded by purB.
- N6-(1,2-Dicarboxyethyl)-AMP <=> AMP + Fumarate in the cytosol. Adenylsuccinate lyase (EC 4.3.2.2), encoded by purB.
- (S)-Dihydroorotate + Fumarate => Orotate + Succinate in the cytosol. Fumarate dependent DHORD (EC 1.3.98.1), no gene assigned.
- 5-amino-1-(5-phospho-D-ribosyl)imidazole-4-carboxylate + L-Aspartate + ATP <=> (S)-2-[5-Amino-1-(5-phospho-D-ribosyl)imidazole-4-carboxamido]succinate + ADP + H+ + Phosphate in the cytosol. Phosphoribosylaminoimidazolesuccinocarboxamide synthase (EC 6.3.2.6), encoded by purC.
- L-Aspartate + GTP + IMP => N6-(1,2-Dicarboxyethyl)-AMP + GDP + 2 H+ + Phosphate in the cytosol. Adenylosuccinate synthase (EC 6.3.4.4), encoded by purA.
- GMP + 2 H+ + NADPH => IMP + NADP+ + Ammonium in the cytosol. GMP reductase (EC 1.7.1.7), encoded by guaC.
- H2O + IMP + NAD+ => H+ + NADH + Xanthosine 5'-phosphate in the cytosol. IMP dehydrogenase (EC 1.1.1.205), encoded by guaB.
- ATP + L-Glutamine + H2O + Xanthosine 5'-phosphate => AMP + L-Glutamate + GMP + 2 H+ + Diphosphate in the cytosol. GMP synthase (EC 6.3.5.2), encoded by guaA.

Genes: purB, purA, purH, purK, purE, pyrI, pyrB, pyrG, pyrD, pyrC, purN, purT, guaC, guaA, purF, guaB, pyrF, pyrE, purD, purM, purC, purL